Relations of Homo sapiens SDK2 in Comparative Toxicogenomics Database, through Pathway Commons
Gene-to-gene relations here were derived automatically, often by joining two papers through a shared chemical. They need not mean that one gene acts on the other.

SDK2 has its expression controlled by NOG [PMID 27188386].
SDK2 is affected by 17beta-estradiol [PMID 31614463]; 4,4'-sulfonyldiphenol [PMID 31601247]; Aflatoxin B2 alpha [PMID 30157460]; FR900359 [PMID 37730182]; N(alpha)-methyl-L-tryptophan [PMID 31054353]; O-methyleugenol [PMID 32234424]; aflatoxin B1 [PMID 27153756, 30157460]; azoxystrobin [PMID 33512557]; benzo[a]pyrene [PMID 27901495, 30157460, 32234424]; benzo[e]pyrene [PMID 30157460]; bis(2-ethylhexyl) phthalate [PMID 31163220]; cisplatin [PMID 27594783]; cosmetic [PMID 33325755]; deguelin [PMID 33512557]; dorsomorphin [PMID 27188386]; endosulfan [PMID 26722802]; flame retardant [PMID 33325755]; methapyrilene [PMID 30157460]; methylmercury chloride [PMID 23179753, 26272509, 27188386, 28001369]; nickel atom [PMID 25583101]; perfluorooctanoic acid [PMID 33325755]; phytoestrogen [PMID 33325755]; picoxystrobin [PMID 33512557]; plasticiser [PMID 33325755]; propanal [PMID 26079696].
SDK2 is affected by silicon dioxide [PMID 25895662]; sodium arsenite [PMID 28589171]; sulforaphane [PMID 26833863]; sunitinib [PMID 31533062]; trichostatin A [PMID 24935251]; valproic acid [PMID 23179753, 24383497, 26272509, 27188386, 28001369, 29154799 and 1 more].